A human disease entry

[Genes]
- NCAPG2 (non-SMC condensin II complex subunit G2)

[Networks]
- Chromosome cohesion and segregation (nt06512)

Name of this disease: Khan-Khan-Katsanis syndrome
KEGG disease H02707
Category: Congenital malformation

Khan-Khan-Katsanis syndrome (3KS) is a neurodevelopmental disorder with microcephaly. NCAPG2 encodes a member of the condensin II complex, necessary for the condensation of chromosomes prior to cell division.

[Classification]
- Human diseases in ICD-11 classification > 20 Developmental anomalies > Multiple developmental anomalies or syndromes > LD20  Syndromes with central nervous system anomalies as a major feature
- Pathway-based classification of diseases > Cellular process > nt06512  Chromosome cohesion and segregation

[Cross-references]
- ICD-11: LD20.2
- OMIM: 618460

[References]
- Khan TN et al. Mutations in NCAPG2 Cause a Severe Neurodevelopmental Syndrome that Expands the Phenotypic Spectrum of Condensinopathies. Am J Hum Genet 104:94-111 (2019) doi:10.1016/j.ajhg.2018.11.017
